# vomifoliol:NAD+ oxidoreductase
KEGG reaction R04412

[Equation]
(6S,9R)-Vomifoliol + NAD+ <=> Dehydrovomifoliol + NADH + H+

[Compounds]
- NAD+ (C00003, C21H28N7O14P2)
- NADH (C00004, C21H29N7O14P2)
- H+ (C00080, H)
- (6S,9R)-Vomifoliol (C01760, C13H20O3)
- Dehydrovomifoliol (C02533, C13H18O3)

[Substrate-product pairs]
- NAD+ / NADH (RC00001)
- (6S,9R)-Vomifoliol / Dehydrovomifoliol (RC01150)

[Enzymes]
- vomifoliol dehydrogenase (EC 1.1.1.221)

[Cross-references]
- RHEA: 22807
